A drug

Properties:
- Formula: C25H14F7N5
- Exact mass: 517.1137
- Mol weight: 517.40

Efficacy:
- Antiviral, NS5B polymerase inhibitor

Targets:
- HCV NS5B polymerase

Pathways of the targets:
- Viral genome structure (ko03230)
- Viral replication (ko03240)
- Hepatitis C (ko05160)

Class:
- Antiviral
- DG03198  Anti-HCV agent
- DG02000  HCV NS5B polymerase inhibitor

Name of this drug: Tegobuvir (USAN/INN)
KEGG drug D09971

Classification:
- Drug groups > Antiviral > DG03198  Anti-HCV agent > DG02000  HCV NS5B polymerase inhibitor
- Antimicrobials > Antivirals > Genome replication inhibitor > HCV NS5A/NS5B inhibitor

Comment:
- HCV NS5B is RNA-dependent RNA polymerase(RdRP).
- Treatment of chronic hepatitis C

Cross-references:
- CAS: 1000787-75-6
- PubChem: 135626692
- LigandBox: D09971
